MNXR205792: reaction in the MetaNetX namespace

Reaction: PMF [side 1] + Hesperetin 3',7-O-diglucuronide [side 1] = PMF [side 2] + Hesperetin 3',7-O-diglucuronide [side 2]
Mass and charge balanced. Transport between compartments.
Compounds:
- PMF (MNXM01; mnx:PMF), H, charge 1, SMILES [H+]
- Hesperetin 3',7-O-diglucuronide (MNXM126435; hmdb:HMDB0041742), C28H30O18, charge 0, SMILES COC1=CC=C(C2CC(=O)C3=C(C=C(O[C@@H]4O[C@H](C(=O)O)[C@@H](O)[C@H](O)[C@H]4O)C=C3O)O2)C=C1O[C@@H]1O[C@H](C(=O)O)[C@@H](O)[C@H](O)[C@H]1O

The same reaction in each source database:
- VMH HST_37_DIGLCt2: h [extracellular] + Hesperetin 3,7-Diglucuronide [extracellular] => h [cytosol] + Hesperetin 3,7-Diglucuronide [cytosol]
- VMH HST_37_DIGLCt2pp: h [periplasm] + Hesperetin 3,7-Diglucuronide [periplasm] => h [cytosol] + Hesperetin 3,7-Diglucuronide [cytosol]
